Organism: Pseudomonas aeruginosa PAO1
Location: Cytoplasm
General function: Involved in hydro-lyase activity
Specific function: Involved in saturated fatty acids biosynthesis

Reactions:
(3R)-3-Hydroxybutanoyl-[acyl-carrier protein] <=> But-2-enoyl-[acyl-carrier protein] + Water
(3R)-3-Hydroxydecanoyl-[acyl-carrier protein] <=> trans-Dec-2-enoyl-[acp] + Water
(3R)-3-Hydroxyoctanoyl-[acyl-carrier protein] <=> trans-Oct-2-enoyl-[acp] + Water
(3R)-3-Hydroxypalmitoyl-[acyl-carrier protein] <=> trans-Hexadec-2-enoyl-[acp] + Water
(3R)-3-Hydroxytetradecanoyl-[acyl-carrier protein] <=> trans-Tetradec-2-enoyl-[acp] + Water
(R)-3-Hydroxyhexanoyl-[acp] <=> trans-Hex-2-enoyl-[acp] + Water
(R)-3-Hydroxydodecanoyl-[acp] <=> trans-Dodec-2-enoyl-[acp] + Water
3-Hydroxyoctadecanoyl-[acp] <=> (2E)-Octadecenoyl-[acp] + Water
(3R)-3-Hydroxyacyl-[acyl-carrier protein] <=> trans-2,3-Dehydroacyl-[acyl-carrier protein] + Water
3-Hydroxyglutaryl-[acp] methyl ester => Water + Enoylglutaryl-[acp] methyl ester
3-Hydroxypimeloyl-[acp] methyl ester => an enoylpimeloyl-[acp] methyl ester + Water
a 3R-hydroxy cis ?7-tetradecenoyl-[acp] => Water + trans-?3-cis-?7-tetradecenoyl-[acp]
3R-hydroxy cis ?9-hexadecenoyl-[acp] => Water + trans-?3-cis-?9-hexadecenoyl-[acp]
(R)-3-hydroxy-cis-vaccenoyl-[acp] => Water + cis-vaccen-2-enoyl-[acp]
(3R)-3-hydroxyacyl-[acyl-carrier protein] => Water + trans-2-enoyl-[acyl-carrier protein]
(R)-3-hydroxybutanoyl-[acp] => Water + crotonyl-[acp]
(R)-3-hydroxyhexanoyl-[acp] => Water + trans hex-2-enoyl-[acp]
an (R)-3-hydroxydecanoyl-[acp]? => Water + a trans-?2-decenoyl-[acp]?
(R)-3-hydroxydodecanoyl-[acp] => Water + trans dodec-2-enoyl-[acp]
(R)-3-hydroxypalmitoyl-[acp] => Water + trans hexadecenoyl-[acp]
a 3R-hydroxyglutaryl-[acp] methyl ester => Water + Enoylglutaryl-[acp] methyl ester
(R)-3-hydroxyoctanoyl-[acp] => Water + trans oct-2-enoyl-[acp]
(3R)-3-hydroxymyristoyl-[acp] => Water + trans tetradec-2-enoyl-[acp]
a (3R)-hydroxy cis ?5-dodecenoyl-[acp] => Water + trans-?3-cis-?5-dodecenoyl-[acp]
(R)-3-hydroxy-cis-dodec-5-enoyl-[acyl-carrier protein] => Water + trans-3-cis-5-dodecenoyl-[acyl-carrier protein]
(R)-3-hydroxy-cis-palm-9-eoyl-[acyl-carrier protein] => Water + trans-3-cis-9-palmitoleoyl-[acyl-carrier protein]
(R)-3-Hydroxydodecanoyl-[acyl-carrier protein] => Water + trans-Dodec-2-enoyl-[acyl-carrier protein]
(3R)-3-Hydroxyacyl-[acyl-carrier protein] => But-2-enoyl-[acyl-carrier protein] + Water
(R)-3-hydroxy-cis-myristol-7-eoyl-[acyl-carrier protein] => Water + trans-3-cis-7-myristoleoyl-[acyl-carrier protein]
(R)-3-hydroxy-cis-vacc-11-enoyl-[acyl-carrier protein] => Water + trans-3-cis-11-vacceoyl-[acyl-carrier protein]
(R)-3-Hydroxydecanoyl-[acyl-carrier protein] => Water + trans-Dec-2-enoyl-[acyl-carrier protein]
(R)-3-Hydroxyhexanoyl-[acyl-carrier protein] => Water + trans-Hex-2-enoyl-[acyl-carrier protein]
(R)-3-Hydroxyoctadecanoyl-[acyl-carrier protein] => Water + trans-octadec-2-enoyl-[acyl-carrier protein]
(R)-3-Hydroxyoctanoyl-[acyl-carrier protein] => Water + trans-Oct-2-enoyl-[acyl-carrier protein]
(R)-3-Hydroxytetradecanoyl-[acyl-carrier protein] => Water + trans-Tetradec-2-enoyl-[acyl-carrier protein]
R-3-hydroxypalmitoyl-[acyl-carrier protein] => Water + trans-Hexadec-2-enoyl-[acyl-carrier protein]
3 -Hydroxyglutaryl-[acyl-carrier protein] methyl ester => Enoylglutaryl-[acyl-carrier protein] methyl ester + Water
3 -Hydroxypimeloyl-[acyl-carrier protein] methyl ester => Enoylpimeloyl-[acyl-carrier protein] methyl ester + Water
a (3R)-3-hydroxymyristoyl-[acp] => a trans tetradec-2-enoyl-[acp] + H2O

Metabolites:
Water

Gene Ontology:
Component: cell part; cytoplasm; intracellular part
Function: carbon-oxygen lyase activity; catalytic activity; hydro-lyase activity; lyase activity
Process: carboxylic acid metabolic process; cellular metabolic process; fatty acid biosynthetic process; fatty acid metabolic process; metabolic process; monocarboxylic acid metabolic process; organic acid metabolic process; oxoacid metabolic process

Protein: (3R)-hydroxymyristoyl-[acyl-carrier-protein] dehydratase (fabZ, PA3645); also called (3R)-hydroxymyristoyl ACP dehydrase, 17 kDa actomyosin component